cAMP-specific 3',5'-cyclic phosphodiesterase 4A (gene PDE4A, UniProt P27815, HMDBP00650, locus 19p13.2); also called DPDE2, PDE46

Organism: Homo sapiens
EC: 3.1.4.53
Location: Membrane; Isoform 7:Cytoplasm
General function: Involved in 3',5'-cyclic-nucleotide phosphodiesterase activity
Specific function: Hydrolyzes the second messenger cAMP, which is a key regulator of many important physiological processes.
Domains: PDEase_I (PF00233)

Reactions
Adenosine 3',5'-cyclic phosphate + Water = Adenosine monophosphate (experimental data)
Cyclic AMP + Water = Adenosine monophosphate (experimental data; R00191)
Cyclic GMP + Water = Guanosine monophosphate (experimental data; R01234)

Pathways
3',5'-cyclic AMP degradation; Morphine addiction (map05032); Purine metabolism (map00230)

Associated metabolites
Cyclic AMP; Adenosine monophosphate; Cyclic GMP; Guanosine monophosphate; Water; Theophylline (PMID 12421478, 12547256, 12887610, 15253881, 15351234); Dyphylline (PMID 17139284, 17016423, 11752352, 225216, 7925603); Pentoxifylline (PMID 11752352); Enprofylline (PMID 17670210, 1885257, 2262902, 3002801, 3446047, 11752352); Ketotifen (PMID 1702263, 16313925); Dipyridamole (PMID 11752352); Iloprost (PMID 11551870, 12441759, 12952271, 2461561); Ibudilast (PMID 20124930, 21036126, 16313925); Drotaverine (PMID 17502703, 12823389, 20554370); Tofisopam (PMID 20967473)

Gene Ontology
Biological process: response to drug; signal transduction; cAMP catabolic process
Cellular component: cytosol; nucleus; membrane; perinuclear region of cytoplasm; ruffle membrane
Function: hydrolase activity, acting on ester bonds; catalytic activity; hydrolase activity; phosphoric ester hydrolase activity; phosphoric diester hydrolase activity; cyclic-nucleotide phosphodiesterase activity; 3',5'-cyclic-nucleotide phosphodiesterase activity
Molecular function: metal ion binding; 3',5'-cyclic-AMP phosphodiesterase activity
Process: biological regulation; regulation of biological process; regulation of cellular process; signal transduction

References
PMID 15489334, PMID 19690332, PMID 15057824, PMID 14759258, PMID 8413254, PMID 17727341, PMID 7888306, PMID 7772058, PMID 9677330, PMID 11306681, PMID 15738310, PMID 18095939, PMID 2160582, PMID 11566027